Pathway: malonyl-CoA biosynthesis
Organism: Populus euphratica (Euphrates poplar)

Class: Lipid metabolism

Sub-pathway: malonyl-CoA from acetyl-CoA
Step 1 of 1: Biotin carboxylase, UniProt P84546, EC 6.3.4.14
  N(6)-biotinyl-L-lysyl-[protein] + hydrogencarbonate + ATP = N(6)-carboxybiotinyl-L-lysyl-[protein] + ADP + phosphate + H(+) [RHEA:13501]
  Cofactors: Mg(2+), Mn(2+)
